CDP-ascarylose biosynthesis in Yersinia pseudotuberculosis serotype I (strain IP32953)

Class: Nucleotide-sugar biosynthesis

Member: CDP-6-deoxy-L-threo-D-glycero-4-hexulose-3-dehydrase reductase, gene ascD (YPTB0998), UniProt Q66DP5, EC 1.17.1.-
  Function: Participates in the conversion of CDP-6-deoxy-D-glycero-L-threo-4-hexulose to 3,6-dideoxy-D-glycero-D-glycero-4-hexulose together with CDP-6-deoxy-D-glycero-L-threo-4-hexulose-3-dehydrase (E1) in two consecutive steps. The detailed mechanism of E3 is not yet resolved.
